Glycine biosynthesis in Mycobacterium tuberculosis (strain CDC 1551 / Oshkosh)

Class: Amino-acid biosynthesis

Sub-pathway: glycine from L-serine
Step 1 of 1: Serine hydroxymethyltransferase 1, gene glyA1 (MT1125), UniProt P9WGI8, EC 2.1.2.1
  (6R)-5,10-methylene-5,6,7,8-tetrahydrofolate + glycine + H2O = (6S)-5,6,7,8-tetrahydrofolate + L-serine [RHEA:15481]
  Cofactors: pyridoxal 5'-phosphate
  Location: Cytoplasm
  Function: Catalyzes the reversible interconversion of serine and glycine with tetrahydrofolate (THF) serving as the one-carbon carrier. This reaction serves as the major source of one-carbon groups required for the biosynthesis of purines, thymidylate, methionine, and other important biomolecules. Also exhibits THF-independent aldolase activity toward beta-hydroxyamino acids, producing glycine and aldehydes, via a retro-aldol mechanism.
  Evidence for the pathway: by sequence model
Step 1 of 1: Serine hydroxymethyltransferase 2, gene glyA2 (MT0076), UniProt P9WGI6, EC 2.1.2.1
  (6R)-5,10-methylene-5,6,7,8-tetrahydrofolate + glycine + H2O = (6S)-5,6,7,8-tetrahydrofolate + L-serine [RHEA:15481]
  Cofactors: pyridoxal 5'-phosphate
  Location: Cytoplasm
  Function: Catalyzes the reversible interconversion of serine and glycine with tetrahydrofolate (THF) serving as the one-carbon carrier. This reaction serves as the major source of one-carbon groups required for the biosynthesis of purines, thymidylate, methionine, and other important biomolecules. Also exhibits THF-independent aldolase activity toward beta-hydroxyamino acids, producing glycine and aldehydes, via a retro-aldol mechanism.
  Evidence for the pathway: by sequence model
